Ubiquitin E3 ligase (CUL1, RBX1, SKP1A)

Organism: Homo sapiens

Subunits
Cullin-1 (CUL1, UniProt Q13616). Core component of multiple cullin-RING-based SCF (SKP1-CUL1-F-box protein) E3 ubiquitin-protein ligase complexes, which mediate the ubiquitination of proteins involved in cell cycle progression, signal transduction and transcription. In the SCF complex, serves as a rigid scaffold that organizes the SKP1-F-box protein and RBX1 subunits. May contribute to catalysis through positioning of the substrate and the ubiquitin-conjugating enzyme. The E3 ubiquitin-protein ligase activity of the complex is dependent on the neddylation of the cullin subunit and exchange of the substrate recognition component is mediated by TIP120A/CAND1. The functional specificity of the SCF complex depends on the F-box protein as substrate recognition component. SCF(BTRC) and SCF(FBXW11) direct ubiquitination of CTNNB1 and participate in Wnt signaling. SCF(FBXW11) directs ubiquitination of phosphorylated NFKBIA. SCF(BTRC) directs ubiquitination of NFKBIB, NFKBIE, ATF4, SMAD3, SMAD4, CDC25A, FBXO5 and probably NFKB2. SCF(SKP2) directs ubiquitination of phosphorylated CDKN1B/p27kip and is involved in regulation of G1/S transition. SCF(SKP2) directs ubiquitination of ORC1, CDT1, RBL2, ELF4, CDKN1A, RAG2, FOXO1A, and probably MYC and TAL1. SCF(FBXW7) directs ubiquitination of cyclin E, NOTCH1 released notch intracellular domain (NICD), and probably PSEN1. SCF(FBXW2) directs ubiquitination of GCM1. SCF(FBXO32) directs ubiquitination of MYOD1. SCF(FBXO7) directs ubiquitination of BIRC2 and DLGAP5. SCF(FBXO33) directs ubiquitination of YBX1. SCF(FBXO1) directs ubiquitination of BCL6 and DTL but does not seem to direct ubiquitination of TP53. SCF(BTRC) mediates the ubiquitination of NFKBIA at 'Lys-21' and 'Lys-22'; the degradation frees the associated NFKB1-RELA dimer to translocate into the nucleus and to activate transcription. SCF(CCNF) directs ubiquitination of CCP110. SCF(FBXL3) and SCF(FBXL21) direct ubiquitination of CRY1 and CRY2. SCF(FBXO9) direct ubiquitination of TTI1 and TELO2. SCF(FBXO10) directs ubiquitination of BCL2.
E3 ubiquitin-protein ligase RBX1 (RBX1, UniProt P62877), EC 6.3.2.-. E3 ubiquitin ligase component of multiple cullin-RING-based E3 ubiquitin-protein ligase complexes which mediate the ubiquitination and subsequent proteasomal degradation of target proteins, including proteins involved in cell cycle progression, signal transduction, transcription and transcription-coupled nucleotide excision repair. The functional specificity of the E3 ubiquitin-protein ligase complexes depends on the variable substrate recognition components. As a component of the CSA complex promotes the ubiquitination of ERCC6 resulting in proteasomal degradation. Through the RING-type zinc finger, seems to recruit the E2 ubiquitination enzyme, like CDC34, to the complex and brings it into close proximity to the substrate. Probably also stimulates CDC34 autoubiquitination. May be required for histone H3 and histone H4 ubiquitination in response to ultraviolet and for subsequent DNA repair. Promotes the neddylation of CUL1, CUL2, CUL4 and CUL4 via its interaction with UBE2M. Involved in the ubiquitination of KEAP1, ENC1 and KLHL41. In concert with ATF2 and CUL3, promotes degradation of KAT5 thereby attenuating its ability to acetylate and activate ATM.
S-phase kinase-associated protein 1 (SKP1, UniProt P63208). Essential component of the SCF (SKP1-CUL1-F-box protein) ubiquitin ligase complex, which mediates the ubiquitination of proteins involved in cell cycle progression, signal transduction and transcription. In the SCF complex, serves as an adapter that links the F-box protein to CUL1. The functional specificity of the SCF complex depends on the F-box protein as substrate recognition component. SCF(BTRC) and SCF(FBXW11) direct ubiquitination of CTNNB1 and participate in Wnt signaling. SCF(FBXW11) directs ubiquitination of phosphorylated NFKBIA. SCF(BTRC) directs ubiquitination of NFKBIB, NFKBIE, ATF4, SMAD3, SMAD4, CDC25A, FBXO5 and probably NFKB2. SCF(SKP2) directs ubiquitination of phosphorylated CDKN1B/p27kip and is involved in regulation of G1/S transition. SCF(SKP2) directs ubiquitination of ORC1, CDT1, RBL2, ELF4, CDKN1A, RAG2, FOXO1A, and probably MYC and TAL1. SCF(FBXW7) directs ubiquitination of cyclin E, NOTCH1 released notch intracellular domain (NICD), and probably PSEN1. SCF(FBXW2) directs ubiquitination of GCM1. SCF(FBXO32) directs ubiquitination of MYOD1. SCF(FBXO7) directs ubiquitination of BIRC2 and DLGAP5. SCF(FBXO33) directs ubiquitination of YBX1. SCF(FBXO11) directs ubiquitination of BCL6 and DTL but does not seem to direct ubiquitination of TP53. SCF(BTRC) mediates the ubiquitination of NFKBIA at 'Lys-21' and 'Lys-22'; the degradation frees the associated NFKB1-RELA dimer to translocate into the nucleus and to activate transcription. SCF(CCNF) directs ubiquitination of CCP110. SCF(FBXL3) and SCF(FBXL21) direct ubiquitination of CRY1 and CRY2. SCF(FBXO9) direct ubiquitination of TTI1 and TELO2. SCF(FBXO10) direct ubiquitination of BCL2.